# Heparan sulfate glucosamine 3-O-sulfotransferase 3B1 (gene HS3ST3B1, UniProt Q9Y662, HMDBP00339, locus 17p12); also called 3-OST-3B, Heparan sulfate 3-O-sulfotransferase 3B1, Heparan sulfate D-glucosaminyl 3-O-sulfotransferase 3B1, h3-OST-3B

Organism: Homo sapiens
Type: enzyme
EC: 2.8.2.30
Location: Golgi apparatus membrane; Single-pass type II membrane protein (Probable)
General function: Involved in sulfotransferase activity
Specific function: Sulfotransferase that utilizes 3'-phospho-5'-adenylyl sulfate (PAPS) to catalyze the transfer of a sulfo group to an N-unsubstituted glucosamine linked to a 2-O-sulfo iduronic acid unit on heparan sulfate. Catalyzes the O-sulfation of glucosamine in IdoUA2S-GlcNS and also in IdoUA2S-GlcNH2. The substrate-specific O-sulfation generates an enzyme-modified heparan sulfate which acts as a binding receptor to Herpes simplex virus-1 (HSV-1) and permits its entry. Unlike 3-OST-1, does not convert non-anticoagulant heparan sulfate to anticoagulant heparan sulfate.
Domains: Sulfotransfer_1 (PF00685)

## Reactions
Phosphoadenosine phosphosulfate + [heparan sulfate]-glucosamine = Adenosine 3',5'-diphosphate + [heparan sulfate]-glucosamine 3-sulfate (experimental data)

## Pathways
Glycosaminoglycan biosynthesis - heparan sulfate / heparin (map00534)

## Associated metabolites
Iduronic acid; Adenosine 3',5'-diphosphate; Phosphoadenosine phosphosulfate

## Gene Ontology
Biological process: glycosaminoglycan biosynthetic process; carbohydrate metabolic process; heparan sulfate proteoglycan biosynthetic process, enzymatic modification
Cellular component: Golgi membrane; integral to plasma membrane
Function: catalytic activity; transferase activity; sulfotransferase activity; transferase activity, transferring sulfur-containing groups
Molecular function: [heparan sulfate]-glucosamine 3-sulfotransferase 3 activity; [heparan sulfate]-glucosamine 3-sulfotransferase 1 activity

## References
PMID 14702039, PMID 15489334, PMID 9988767, PMID 10520990, PMID 9988768